A KEGG ortholog group

Pathways
- Cytokine-cytokine receptor interaction (map04060)
- Viral protein interaction with cytokine and cytokine receptor (map04061)
- Chemokine signaling pathway (map04062)

Functional classification
- KEGG Orthology (KO) > Brite Hierarchies > Protein families: signaling and cellular processes > Cytokines and neuropeptides
- Cytokines and neuropeptides > Cytokines > Chemokines

Name of this ortholog: C-C motif chemokine 14
KEGG ortholog K21092
Symbol: CCL14

Genes in model organisms
- Homo sapiens (human): CCL14

References
- Schulz-Knappe P et al. HCC-1, a novel chemokine from human plasma. J Exp Med 183:295-9 (1996) PMID:8551235
